Caption: (A) FA signaling is mediated by phosphorylation: the illustration of localization of pTyr in an attached human fibroblast highlights FAs around the cell periphery. (B) Src-induced phosphorylation of FAK modulates adhesion dynamics, cell migration, survival, and anchorage-independent growth. Phosphorylated FAK results in actin stress fiber assembly and focal adhesion via activation of calpain, likely by linking calpain to the ERK/MAPK pathway. The Src-phosphorylated FAK also promotes cell survival and anchorage-independent growth of transformed cells. Adapted from Ref. . Copyright © 2004 by American Society for Microbiology.
Paper: Enzymatic Noncovalent Synthesis. Hongjian He, et al. Chem Rev. ;120(18):9994-10078. PMC7530130, F11
Pathway figure: Enzymatic Noncovalent Synthesis
